MNXR192917: reaction in the MetaNetX namespace

Reaction: 2 an oxidized b-type cytochrome + 4alpha-hydroxymethyl-5alpha-cholest-7-en-3beta-ol + H2O = 2 a reduced b-type cytochrome + O2 + 4alpha-methyl-5alpha-cholest-7-en-3beta-ol
Not balanced or not checked.
Compounds:
- an oxidized b-type cytochrome (MNXM726594; metacycM:Cytochromes-B-Oxidized), C34H30FeN4O4*, charge -1, SMILES [*][Fe-]123N4C5=CC6=[N+]1C(=CC1=C(C=C)C(C)=C(C=C7C(C)=C(CCC(=O)[O-])C(=[N+]72)C=C4C(CCC(=O)[O-])=C5C)N13)C(C)=C6C=C
- 4alpha-hydroxymethyl-5alpha-cholest-7-en-3beta-ol (MNXM748167; chebi:145941), C28H48O2, charge 0, SMILES CC(C)CCC[C@@H](C)[C@H]1CC[C@H]2C3=CC[C@H]4[C@H](CO)[C@@H](O)CC[C@]4(C)[C@H]3CC[C@]12C
- H2O (WATER; mnx:WATER), H2O, charge 0, SMILES [H]O[H]
- a reduced b-type cytochrome (MNXM726611; metacycM:Cytochromes-B-Reduced), C34H30FeN4O4*, charge -2, SMILES [*][Fe-2]123N4C5=CC6=[N+]1C(=CC1=C(C=C)C(C)=C(C=C7C(C)=C(CCC(=O)[O-])C(=[N+]72)C=C4C(CCC(=O)[O-])=C5C)N13)C(C)=C6C=C
- O2 (MNXM735438; chebi:15379), O2, charge 0, SMILES O=O
- 4alpha-methyl-5alpha-cholest-7-en-3beta-ol (MNXM736078; chebi:18378), C28H48O, charge 0, SMILES CC(C)CCC[C@@H](C)[C@H]1CC[C@H]2C3=CC[C@H]4[C@H](C)[C@@H](O)CC[C@]4(C)[C@H]3CC[C@]12C

The same reaction in each source database:
- MetaCyc RXN-21162: 4alpha-methyl-5alpha-cholest-7-en-3beta-ol + 2 a ferrocytochrome b5 + dioxygen + 2 H+ => 4alpha-methylhydroxy-5alpha-cholest-7-en-3beta-ol + 2 a ferricytochrome b5 + H2O
